precorrin-6A reductase
Rhea reaction RHEA:23408

Enzyme classification: EC 1.3.1.54, precorrin-6A reductase
Equation: precorrin-6B + NADP(+) = precorrin-6A + NADPH + 2 H(+)
Left side:
- precorrin-6B [precorrin-6Y(6−)]: CHEBI:58532; formula C44H50N4O16, charge -6; SMILES C[C@@]1(CC(=O)[O-])C2=NC(=C1CCC(=O)[O-])C[C@]1(C)[NH2+]/C(=C\C3=N[C@H]([C@H](CC(=O)[O-])[C@@]3(C)CCC(=O)[O-])[C@]3(C)[NH2+]/C(=C\2)[C@@H](CCC(=O)[O-])[C@]3(C)CC(=O)[O-])C(CCC(=O)[O-])=C1CC(=O)[O-]
- NADP(+) [NADP(3−)]: CHEBI:58349; formula C21H25N7O17P3, charge -3; SMILES NC(=O)c1ccc[n+]([C@@H]2O[C@H](COP(=O)([O-])OP(=O)([O-])OC[C@H]3O[C@@H](n4cnc5c(N)ncnc54)[C@H](OP(=O)([O-])[O-])[C@@H]3O)[C@@H](O)[C@H]2O)c1
Right side:
- precorrin-6A [precorrin-6A(7−)]: CHEBI:77872; formula C44H47N4O16, charge -7; SMILES C[C@]1(CCC(=O)[O-])C2=NC(=C1CC(=O)[O-])[C@]1(C)N/C(=C\C3=[NH+]C(=C(CCC(=O)[O-])[C@]3(C)CC(=O)[O-])C[C@]3(C)N=C(C2)C(CCC(=O)[O-])=C3CC(=O)[O-])[C@@H](CCC(=O)[O-])[C@]1(C)CC(=O)[O-]
- NADPH [NADPH(4−)]: CHEBI:57783; formula C21H26N7O17P3, charge -4; SMILES NC(=O)C1=CN([C@@H]2O[C@H](COP(=O)([O-])OP(=O)([O-])OC[C@H]3O[C@@H](n4cnc5c(N)ncnc54)[C@H](OP(=O)([O-])[O-])[C@@H]3O)[C@@H](O)[C@H]2O)C=CC1
- 2 x H(+) [hydron]: CHEBI:15378; formula H, charge 1; SMILES [H+]
Reaction SMILES (left to right): C[C@@]1(CC(=O)[O-])C2=NC(=C1CCC(=O)[O-])C[C@]1(C)[NH2+]/C(=C\C3=N[C@H]([C@H](CC(=O)[O-])[C@@]3(C)CCC(=O)[O-])[C@]3(C)[NH2+]/C(=C\2)[C@@H](CCC(=O)[O-])[C@]3(C)CC(=O)[O-])C(CCC(=O)[O-])=C1CC(=O)[O-].NC(=O)C1=CC=C[N+]([C@@H]2O[C@H](COP(=O)([O-])OP(=O)([O-])OC[C@H]3O[C@@H](N4C=NC5=C4N=CN=C5N)[C@H](OP(=O)([O-])[O-])[C@@H]3O)[C@@H](O)[C@H]2O)=C1>>C[C@]1(CCC(=O)[O-])C2=NC(=C1CC(=O)[O-])[C@]1(C)N/C(=C\C3=[NH+]C(=C(CCC(=O)[O-])[C@]3(C)CC(=O)[O-])C[C@]3(C)N=C(C2)C(CCC(=O)[O-])=C3CC(=O)[O-])[C@@H](CCC(=O)[O-])[C@]1(C)CC(=O)[O-].NC(=O)C1=CN([C@@H]2O[C@H](COP(=O)([O-])OP(=O)([O-])OC[C@H]3O[C@@H](N4C=NC5=C4N=CN=C5N)[C@H](OP(=O)([O-])[O-])[C@@H]3O)[C@@H](O)[C@H]2O)C=CC1.[H+].[H+]
Status: approved, chemically balanced.
Gene Ontology function: GO:0016994 precorrin-6A reductase activity
Cross-references: MetaCyc 1.3.1.54-RXN; KEGG R05150

Enzymes curated in Swiss-Prot (5 proteins, 5 organisms):
- Mycobacterium tuberculosis (strain ATCC 25618 / H37Rv): cobK, Precorrin-6A reductase (P9WP89)
- Mycobacterium tuberculosis (strain CDC 1551 / Oshkosh): cobK, Precorrin-6A reductase (P9WP88)
- Rhodobacter capsulatus (strain ATCC BAA-309 / NBRC 16581 / SB1003): cobK, Precorrin-6A reductase (O68098)
- Rhodococcus erythropolis (Arthrobacter picolinophilus): cobK, Precorrin-6A reductase (Q53139)
- Sinorhizobium sp: cobK, Precorrin-6A reductase (P21920)

Literature: PMID:12195810, PMID:1732193
